Ecoli-GEM: Glycerophospholipid Metabolism (part 2 of 2)
Organism: Escherichia coli str. K-12 substr. MG1655
246 reactions and 24 genes.

125. 2-acyl-glycerophospho-glycerol acyltransferase (n-C18:1) (2AGPGAT181)
   2-Acyl-sn-glycero-3-phosphoglycerol (n-C18:1) + ATP + Octadecenoate (n-C18:1) → AMP + Phosphatidylglycerol (dioctadec-11-enoyl, n-C18:1) + Diphosphate  (cytosol)
   Genes: aas [b2836]

126. Aldose reductase (acetol) (ALR4x)
   Acetol cytosol + H+ + NADH → (R)-Propane-1,2-diol + NAD+  (cytosol)
   Genes: gldA [b3945]

127. Glycerophosphodiester phosphodiesterase (Glycerophosphocholine) (GPDDA1), EC 3.1.4.46, 3.1.4.2
   Sn-Glycero-3-phosphocholine + H2O → Choline + Glycerol 3-phosphate + H+  (cytosol)
   Genes: ugpQ [b3449]

128. Glycerophosphodiester phosphodiesterase (Glycerophosphocholine) (GPDDA1pp), EC 3.1.4.46, 3.1.4.2
   Sn-Glycero-3-phosphocholine + H2O → Choline + Glycerol 3-phosphate + H+  (periplasm)
   Genes: glpQ [b2239]

129. Glycerophosphodiester phosphodiesterase (Glycerophosphoserine) (GPDDA3), EC 3.1.4.46
   Glycerophosphoserine + H2O → Glycerol 3-phosphate + H+ + L-Serine  (cytosol)
   Genes: ugpQ [b3449]

130. Glycerophosphodiester phosphodiesterase (Glycerophosphoserine) (GPDDA3pp), EC 3.1.4.46
   Glycerophosphoserine + H2O → Glycerol 3-phosphate + H+ + L-Serine  (periplasm)
   Genes: glpQ [b2239]

131. Glycerophosphodiester phosphodiesterase (Glycerophosphoinositol) (GPDDA5), EC 3.1.4.44
   Sn-Glycero-3-phospho-1-inositol + H2O → Glycerol 3-phosphate + H+ + Myo-Inositol  (cytosol)
   Genes: ugpQ [b3449]

132. Glycerophosphodiester phosphodiesterase (Glycerophosphoinositol) (GPDDA5pp), EC 3.1.4.44
   Sn-Glycero-3-phospho-1-inositol + H2O → Glycerol 3-phosphate + H+ + Myo-Inositol  (periplasm)
   Genes: glpQ [b2239]

133. Lysophospholipase L2 (2-acylglycerophosphotidate, n-C12:0) (LPLIPAL2A120), EC 3.1.1.5
   2-dodecanoyl-sn-glycerol 3-phosphate + H2O → Dodecanoate (n-C12:0) + Glycerol 3-phosphate + 2 H+  (cytosol)
   Genes: pldB [b3825]

134. Lysophospholipase L2 (2-acylglycerophosphotidate, n-C14:0) (LPLIPAL2A140), EC 3.1.1.5
   2-tetradecanoyl-sn-glycerol 3-phosphate + H2O → Glycerol 3-phosphate + 2 H+ + Tetradecanoate (n-C14:0)  (cytosol)
   Genes: pldB [b3825]

135. Lysophospholipase L2 (2-acylglycerophosphotidate, n-C14:1) (LPLIPAL2A141), EC 3.1.1.5
   2-tetradec-7-enoyl-sn-glycerol 3-phosphate + H2O → Glycerol 3-phosphate + 2 H+ + Tetradecenoate (n-C14:1)  (cytosol)
   Genes: pldB [b3825]

136. Lysophospholipase L2 (2-acylglycerophosphotidate, n-C16:0) (LPLIPAL2A160), EC 3.1.1.5
   2-hexadecanoyl-sn-glycerol 3-phosphate + H2O → Glycerol 3-phosphate + 2 H+ + Hexadecanoate (n-C16:0)  (cytosol)
   Genes: pldB [b3825]

137. Lysophospholipase L2 (2-acylglycerophosphotidate, n-C16:1) (LPLIPAL2A161)
   2-hexadec-9-enoyl-sn-glycerol 3-phosphate + H2O → Glycerol 3-phosphate + 2 H+ + Hexadecenoate (n-C16:1)  (cytosol)
   Genes: pldB [b3825]

138. Lysophospholipase L2 (2-acylglycerophosphotidate, n-C18:0) (LPLIPAL2A180), EC 3.1.1.5
   2-octadecanoyl-sn-glycerol 3-phosphate + H2O → Glycerol 3-phosphate + 2 H+ + Octadecanoate (n-C18:0)  (cytosol)
   Genes: pldB [b3825]

139. Lysophospholipase L2 (2-acylglycerophosphotidate, n-C18:1) (LPLIPAL2A181)
   2-octadec-11-enoyl-sn-glycerol 3-phosphate + H2O → Glycerol 3-phosphate + 2 H+ + Octadecenoate (n-C18:1)  (cytosol)
   Genes: pldB [b3825]

140. Lysophospholipase L2 (2-acylglycerophosphoethanolamine, n-C12:0) (LPLIPAL2E120)
   2-Acyl-sn-glycero-3-phosphoethanolamine (n-C12:0) + H2O → Dodecanoate (n-C12:0) + Sn-Glycero-3-phosphoethanolamine + H+  (cytosol)
   Genes: pldB [b3825]

141. Lysophospholipase L2 (2-acylglycerophosphoethanolamine, n-C14:0) (LPLIPAL2E140)
   2-Acyl-sn-glycero-3-phosphoethanolamine (n-C14:0) + H2O → Sn-Glycero-3-phosphoethanolamine + H+ + Tetradecanoate (n-C14:0)  (cytosol)
   Genes: pldB [b3825]

142. Lysophospholipase L2 (2-acylglycerophosphoethanolamine, n-C14:1) (LPLIPAL2E141)
   2-Acyl-sn-glycero-3-phosphoethanolamine (n-C14:1) + H2O → Sn-Glycero-3-phosphoethanolamine + H+ + Tetradecenoate (n-C14:1)  (cytosol)
   Genes: pldB [b3825]

143. Lysophospholipase L2 (2-acylglycerophosphoethanolamine, n-C16:0) (LPLIPAL2E160), EC 3.1.1.5
   2-Acyl-sn-glycero-3-phosphoethanolamine (n-C16:0) + H2O → Sn-Glycero-3-phosphoethanolamine + H+ + Hexadecanoate (n-C16:0)  (cytosol)
   Genes: pldB [b3825]

144. Lysophospholipase L2 (2-acylglycerophosphoethanolamine, n-C16:1) (LPLIPAL2E161)
   2-Acyl-sn-glycero-3-phosphoethanolamine (n-C16:1) + H2O → Sn-Glycero-3-phosphoethanolamine + H+ + Hexadecenoate (n-C16:1)  (cytosol)
   Genes: pldB [b3825]

145. Lysophospholipase L2 (2-acylglycerophosphoethanolamine, n-C18:0) (LPLIPAL2E180), EC 3.1.1.5
   2-Acyl-sn-glycero-3-phosphoethanolamine (n-C18:0) + H2O → Sn-Glycero-3-phosphoethanolamine + H+ + Octadecanoate (n-C18:0)  (cytosol)
   Genes: pldB [b3825]

146. Lysophospholipase L2 (2-acylglycerophosphoethanolamine, n-C18:1) (LPLIPAL2E181)
   2-Acyl-sn-glycero-3-phosphoethanolamine (n-C18:1) + H2O → Sn-Glycero-3-phosphoethanolamine + H+ + Octadecenoate (n-C18:1)  (cytosol)
   Genes: pldB [b3825]

147. Lysophospholipase L2 (2-acylglycerophosphoglycerol, n-C12:0) (LPLIPAL2G120)
   2-Acyl-sn-glycero-3-phosphoglycerol (n-C12:0) + H2O → Dodecanoate (n-C12:0) + Glycerophosphoglycerol + H+  (cytosol)
   Genes: pldB [b3825]

148. Lysophospholipase L2 (2-acylglycerophosphoglycerol, n-C14:0) (LPLIPAL2G140)
   2-Acyl-sn-glycero-3-phosphoglycerol (n-C14:0) + H2O → Glycerophosphoglycerol + H+ + Tetradecanoate (n-C14:0)  (cytosol)
   Genes: pldB [b3825]

149. Lysophospholipase L2 (2-acylglycerophosphoglycerol, n-C14:1) (LPLIPAL2G141)
   2-Acyl-sn-glycero-3-phosphoglycerol (n-C14:1) + H2O → Glycerophosphoglycerol + H+ + Tetradecenoate (n-C14:1)  (cytosol)
   Genes: pldB [b3825]

150. Lysophospholipase L2 (2-acylglycerophosphoglycerol, n-C16:0) (LPLIPAL2G160)
   2-Acyl-sn-glycero-3-phosphoglycerol (n-C16:0) + H2O → Glycerophosphoglycerol + H+ + Hexadecanoate (n-C16:0)  (cytosol)
   Genes: pldB [b3825]

151. Lysophospholipase L2 (2-acylglycerophosphoglycerol, n-C16:1) (LPLIPAL2G161)
   2-Acyl-sn-glycero-3-phosphoglycerol (n-C16:1) + H2O → Glycerophosphoglycerol + H+ + Hexadecenoate (n-C16:1)  (cytosol)
   Genes: pldB [b3825]

152. Lysophospholipase L2 (2-acylglycerophosphoglycerol, n-C18:0) (LPLIPAL2G180)
   2-Acyl-sn-glycero-3-phosphoglycerol (n-C18:0) + H2O → Glycerophosphoglycerol + H+ + Octadecanoate (n-C18:0)  (cytosol)
   Genes: pldB [b3825]

153. Lysophospholipase L2 (2-acylglycerophosphoglycerol, n-C18:1) (LPLIPAL2G181)
   2-Acyl-sn-glycero-3-phosphoglycerol (n-C18:1) + H2O → Glycerophosphoglycerol + H+ + Octadecenoate (n-C18:1)  (cytosol)
   Genes: pldB [b3825]

154. Phosphatidylglycerol phosphate phosphatase (periplasm, n-C14:0) (PGPP120pp), EC 3.1.3.27
   H2O + Phosphatidylglycerophosphate (didodecanoyl, n-C12:0) → Phosphatidylglycerol (didodecanoyl, n-C12:0) + Phosphate  (periplasm)
   Genes: pgpA [b0418] or pgpB [b1278]

155. Cardiolipin synthase (periplasmic, n-C12:0) (CLPNS120pp)
   2 Phosphatidylglycerol (didodecanoyl, n-C12:0) ⇌ Cardiolipin (tetradodecanoyl, n-C12:0) + Glycerol  (periplasm)
   Genes: clsB [b0789] or clsA [b1249]

156. Cardiolipin hydrolase (periplasm, n-C12:0) (CLPNH120pp)
   Cardiolipin (tetradodecanoyl, n-C12:0) + H2O → H+ + 1,2-didodecanoyl-sn-glycerol 3-phosphate + Phosphatidylglycerol (didodecanoyl, n-C12:0)  (periplasm)

157. Phosphatidate phosphatase (periplasmic, n-C12:0) (PAPA120pp)
   H2O + 1,2-didodecanoyl-sn-glycerol 3-phosphate → 1,2-Diacyl-sn-glycerol (didodecanoyl, n-C12:0) + Phosphate  (periplasm)
   Genes: pgpB [b1278]

158. Phospholipase A1 (phosphatidate, n-C12:0) (periplasm) (PLIPA1A120pp), EC 3.1.1.32
   H2O + 1,2-didodecanoyl-sn-glycerol 3-phosphate → 2-dodecanoyl-sn-glycerol 3-phosphate + Dodecanoate (n-C12:0)  (periplasm)
   Genes: pldA [b3821]

159. Phospholipase A2 (phosphatidate, n-C12:0) (periplasm) (PLIPA2A120pp), EC 3.1.1.4
   H2O + 1,2-didodecanoyl-sn-glycerol 3-phosphate → 1-dodecanoyl-sn-glycerol 3-phosphate + Dodecanoate (n-C12:0) + H+  (periplasm)
   Genes: pldA [b3821]

160. Lysophospholipase L1 (2-acylglycerophosphotidate, n-C12:0) (periplasm) (LPLIPAL1A120pp), EC 3.1.1.5
   1-dodecanoyl-sn-glycerol 3-phosphate + H2O → Dodecanoate (n-C12:0) + Glycerol 3-phosphate + H+  (periplasm)
   Genes: tesA [b0494]

161. Phospholipase A1 (phosphatidylglycerol, n-C12:0) (periplasm) (PLIPA1G120pp)
   H2O + Phosphatidylglycerol (didodecanoyl, n-C12:0) → 2-Acyl-sn-glycero-3-phosphoglycerol (n-C12:0) + Dodecanoate (n-C12:0) + H+  (periplasm)
   Genes: pldA [b3821]

162. Phospholipase A2 (phosphatidylglycerol, n-C12:0) (periplasm) (PLIPA2G120pp)
   H2O + Phosphatidylglycerol (didodecanoyl, n-C12:0) → 1-Acyl-sn-glycero-3-phosphoglycerol (n-C12:0) + Dodecanoate (n-C12:0) + H+  (periplasm)
   Genes: pldA [b3821]

163. Lysophospholipase L1 (2-acylglycerophosphoglycerol, n-C12:0) (periplasm) (LPLIPAL1G120pp)
   1-Acyl-sn-glycero-3-phosphoglycerol (n-C12:0) + H2O → Dodecanoate (n-C12:0) + Glycerophosphoglycerol + H+  (periplasm)
   Genes: tesA [b0494]

164. Glycerophosphodiester phosphodiesterase (Glycerophosphoglycerol) (GPDDA4pp), EC 3.1.4.46
   Glycerophosphoglycerol + H2O → Glycerol 3-phosphate + Glycerol + H+  (periplasm)
   Genes: glpQ [b2239]

165. Cardiolipin synthase (periplasmic, n-C14:0) (CLPNS140pp)
   2 Phosphatidylglycerol (ditetradecanoyl, n-C14:0) ⇌ Cardiolipin (tetratetradecanoyl, n-C14:0) + Glycerol  (periplasm)
   Genes: clsA [b1249] or clsB [b0789]

166. Cardiolipin hydrolase (periplasm, n-C14:0) (CLPNH140pp)
   Cardiolipin (tetratetradecanoyl, n-C14:0) + H2O → H+ + 1,2-ditetradecanoyl-sn-glycerol 3-phosphate + Phosphatidylglycerol (ditetradecanoyl, n-C14:0)  (periplasm)

167. Phosphatidate phosphatase (periplasmic, n-C14:0) (PAPA140pp)
   H2O + 1,2-ditetradecanoyl-sn-glycerol 3-phosphate → 1,2-Diacyl-sn-glycerol (ditetradecanoyl, n-C14:0) + Phosphate  (periplasm)
   Genes: pgpB [b1278]

168. Phospholipase A1 (phosphatidate, n-C14:0) (periplasm) (PLIPA1A140pp), EC 3.1.1.32
   H2O + 1,2-ditetradecanoyl-sn-glycerol 3-phosphate → 2-tetradecanoyl-sn-glycerol 3-phosphate + Tetradecanoate (n-C14:0)  (periplasm)
   Genes: pldA [b3821]

169. Phospholipase A2 (phosphatidate, n-C14:0) (periplasm) (PLIPA2A140pp), EC 3.1.1.4
   H2O + 1,2-ditetradecanoyl-sn-glycerol 3-phosphate → 1-tetradecanoyl-sn-glycerol 3-phosphate + H+ + Tetradecanoate (n-C14:0)  (periplasm)
   Genes: pldA [b3821]

170. Lysophospholipase L1 (2-acylglycerophosphotidate, n-C14:0) (periplasm) (LPLIPAL1A140pp), EC 3.1.1.5
   1-tetradecanoyl-sn-glycerol 3-phosphate + H2O → Glycerol 3-phosphate + H+ + Tetradecanoate (n-C14:0)  (periplasm)
   Genes: tesA [b0494]

171. Phospholipase A1 (phosphatidylglycerol, n-C14:0) (periplasm) (PLIPA1G140pp)
   H2O + Phosphatidylglycerol (ditetradecanoyl, n-C14:0) → 2-Acyl-sn-glycero-3-phosphoglycerol (n-C14:0) + H+ + Tetradecanoate (n-C14:0)  (periplasm)
   Genes: pldA [b3821]

172. Phospholipase A2 (phosphatidylglycerol, n-C14:0) (periplasm) (PLIPA2G140pp)
   H2O + Phosphatidylglycerol (ditetradecanoyl, n-C14:0) → 1-Acyl-sn-glycero-3-phosphoglycerol (n-C14:0) + H+ + Tetradecanoate (n-C14:0)  (periplasm)
   Genes: pldA [b3821]

173. Lysophospholipase L1 (2-acylglycerophosphoglycerol, n-C14:0) (periplasm) (LPLIPAL1G140pp)
   1-Acyl-sn-glycero-3-phosphoglycerol (n-C14:0) + H2O → Glycerophosphoglycerol + H+ + Tetradecanoate (n-C14:0)  (periplasm)
   Genes: tesA [b0494]

174. Cardiolipin synthase (periplasmic, n-C14:1) (CLPNS141pp)
   2 Phosphatidylglycerol (ditetradec-7-enoyl, n-C14:1) ⇌ Cardiolipin (tetratetradec-7-enoyl, n-C14:1) + Glycerol  (periplasm)
   Genes: clsA [b1249] or clsB [b0789]

175. Cardiolipin hydrolase (periplasm, n-C14:1) (CLPNH141pp)
   Cardiolipin (tetratetradec-7-enoyl, n-C14:1) + H2O → H+ + 1,2-ditetradec-7-enoyl-sn-glycerol 3-phosphate + Phosphatidylglycerol (ditetradec-7-enoyl, n-C14:1)  (periplasm)

176. Phosphatidate phosphatase (periplasmic, n-C14:1) (PAPA141pp)
   H2O + 1,2-ditetradec-7-enoyl-sn-glycerol 3-phosphate → 1,2-Diacyl-sn-glycerol (ditetradec-7-enoyl, n-C14:1) + Phosphate  (periplasm)
   Genes: pgpB [b1278]

177. Phospholipase A1 (phosphatidate, n-C14:1) (periplasm) (PLIPA1A141pp), EC 3.1.1.32
   H2O + 1,2-ditetradec-7-enoyl-sn-glycerol 3-phosphate → 2-tetradec-7-enoyl-sn-glycerol 3-phosphate + Tetradecenoate (n-C14:1)  (periplasm)
   Genes: pldA [b3821]

178. Phospholipase A2 (phosphatidate, n-C14:1) (periplasm) (PLIPA2A141pp), EC 3.1.1.4
   H2O + 1,2-ditetradec-7-enoyl-sn-glycerol 3-phosphate → 1-tetradec-7-enoyl-sn-glycerol 3-phosphate + H+ + Tetradecenoate (n-C14:1)  (periplasm)
   Genes: pldA [b3821]

179. Lysophospholipase L1 (2-acylglycerophosphotidate, n-C14:1) (periplasm) (LPLIPAL1A141pp), EC 3.1.1.5
   1-tetradec-7-enoyl-sn-glycerol 3-phosphate + H2O → Glycerol 3-phosphate + H+ + Tetradecenoate (n-C14:1)  (periplasm)
   Genes: tesA [b0494]

180. Phospholipase A1 (phosphatidylglycerol, n-C14:1) (periplasm) (PLIPA1G141pp)
   H2O + Phosphatidylglycerol (ditetradec-7-enoyl, n-C14:1) → 2-Acyl-sn-glycero-3-phosphoglycerol (n-C14:1) + H+ + Tetradecenoate (n-C14:1)  (periplasm)
   Genes: pldA [b3821]

181. Phospholipase A2 (phosphatidylglycerol, n-C14:1) (periplasm) (PLIPA2G141pp)
   H2O + Phosphatidylglycerol (ditetradec-7-enoyl, n-C14:1) → 1-Acyl-sn-glycero-3-phosphoglycerol (n-C14:1) + H+ + Tetradecenoate (n-C14:1)  (periplasm)
   Genes: pldA [b3821]

182. Lysophospholipase L1 (2-acylglycerophosphoglycerol, n-C14:1) (periplasm) (LPLIPAL1G141pp)
   1-Acyl-sn-glycero-3-phosphoglycerol (n-C14:1) + H2O → Glycerophosphoglycerol + H+ + Tetradecenoate (n-C14:1)  (periplasm)
   Genes: tesA [b0494]

183. Cardiolipin synthase (periplasmic, n-C16:0) (CLPNS160pp)
   2 Phosphatidylglycerol (dihexadecanoyl, n-C16:0) ⇌ Cardiolipin (tetrahexadecanoyl, n-C16:0) + Glycerol  (periplasm)
   Genes: clsB [b0789] or clsA [b1249]

184. Cardiolipin hydrolase (periplasm, n-C16:0) (CLPNH160pp)
   Cardiolipin (tetrahexadecanoyl, n-C16:0) + H2O → H+ + 1,2-dihexadecanoyl-sn-glycerol 3-phosphate + Phosphatidylglycerol (dihexadecanoyl, n-C16:0)  (periplasm)

185. Phosphatidate phosphatase (periplasmic, n-C16:0) (PAPA160pp), EC 3.1.3.4
   H2O + 1,2-dihexadecanoyl-sn-glycerol 3-phosphate → 1,2-Diacyl-sn-glycerol (dihexadecanoyl, n-C16:0) + Phosphate  (periplasm)
   Genes: pgpB [b1278]

186. Phospholipase A1 (phosphatidate, n-C16:0) (periplasm) (PLIPA1A160pp), EC 3.1.1.32
   H2O + 1,2-dihexadecanoyl-sn-glycerol 3-phosphate → 2-hexadecanoyl-sn-glycerol 3-phosphate + Hexadecanoate (n-C16:0)  (periplasm)
   Genes: pldA [b3821]

187. Phospholipase A2 (phosphatidate, n-C16:0) (periplasm) (PLIPA2A160pp), EC 3.1.1.4
   H2O + 1,2-dihexadecanoyl-sn-glycerol 3-phosphate → 1-hexadecanoyl-sn-glycerol 3-phosphate + H+ + Hexadecanoate (n-C16:0)  (periplasm)
   Genes: pldA [b3821]

188. Lysophospholipase L1 (2-acylglycerophosphotidate, n-C16:0) (periplasm) (LPLIPAL1A160pp), EC 3.1.1.5
   1-hexadecanoyl-sn-glycerol 3-phosphate + H2O → Glycerol 3-phosphate + H+ + Hexadecanoate (n-C16:0)  (periplasm)
   Genes: tesA [b0494]

189. Phospholipase A1 (phosphatidylglycerol, n-C16:0) (periplasm) (PLIPA1G160pp)
   H2O + Phosphatidylglycerol (dihexadecanoyl, n-C16:0) → 2-Acyl-sn-glycero-3-phosphoglycerol (n-C16:0) + H+ + Hexadecanoate (n-C16:0)  (periplasm)
   Genes: pldA [b3821]

190. Phospholipase A2 (phosphatidylglycerol, n-C16:0) (periplasm) (PLIPA2G160pp)
   H2O + Phosphatidylglycerol (dihexadecanoyl, n-C16:0) → 1-Acyl-sn-glycero-3-phosphoglycerol (n-C16:0) + H+ + Hexadecanoate (n-C16:0)  (periplasm)
   Genes: pldA [b3821]

191. Lysophospholipase L1 (2-acylglycerophosphoglycerol, n-C16:0) (periplasm) (LPLIPAL1G160pp)
   1-Acyl-sn-glycero-3-phosphoglycerol (n-C16:0) + H2O → Glycerophosphoglycerol + H+ + Hexadecanoate (n-C16:0)  (periplasm)
   Genes: tesA [b0494]

192. Cardiolipin synthase (periplasmic, n-C16:1) (CLPNS161pp)
   2 Phosphatidylglycerol (dihexadec-9-enoyl, n-C16:1) ⇌ Cardiolipin (tetrahexadec-9-enoyl, n-C16:1) + Glycerol  (periplasm)
   Genes: clsA [b1249] or clsB [b0789]

193. Cardiolipin hydrolase (periplasm, n-C16:1) (CLPNH161pp)
   Cardiolipin (tetrahexadec-9-enoyl, n-C16:1) + H2O → H+ + 1,2-dihexadec-9-enoyl-sn-glycerol 3-phosphate + Phosphatidylglycerol (dihexadec-9-enoyl, n-C16:1)  (periplasm)

194. Phosphatidate phosphatase (periplasmic, n-C16:1) (PAPA161pp)
   H2O + 1,2-dihexadec-9-enoyl-sn-glycerol 3-phosphate → 1,2-Diacyl-sn-glycerol (dihexadec-9-enoyl, n-C16:1) + Phosphate  (periplasm)
   Genes: pgpB [b1278]

195. Phospholipase A1 (phosphatidate, n-C16:1) (periplasm) (PLIPA1A161pp)
   H2O + 1,2-dihexadec-9-enoyl-sn-glycerol 3-phosphate → 2-hexadec-9-enoyl-sn-glycerol 3-phosphate + Hexadecenoate (n-C16:1)  (periplasm)
   Genes: pldA [b3821]

196. Phospholipase A2 (phosphatidate, n-C16:1) (periplasm) (PLIPA2A161pp)
   H2O + 1,2-dihexadec-9-enoyl-sn-glycerol 3-phosphate → 1-hexadec-9-enoyl-sn-glycerol 3-phosphate + H+ + Hexadecenoate (n-C16:1)  (periplasm)
   Genes: pldA [b3821]

197. Lysophospholipase L1 (2-acylglycerophosphotidate, n-C16:1) (periplasm) (LPLIPAL1A161pp)
   1-hexadec-9-enoyl-sn-glycerol 3-phosphate + H2O → Glycerol 3-phosphate + H+ + Hexadecenoate (n-C16:1)  (periplasm)
   Genes: tesA [b0494]

198. Phospholipase A1 (phosphatidylglycerol, n-C16:1) (periplasm) (PLIPA1G161pp)
   H2O + Phosphatidylglycerol (dihexadec-9-enoyl, n-C16:1) → 2-Acyl-sn-glycero-3-phosphoglycerol (n-C16:1) + H+ + Hexadecenoate (n-C16:1)  (periplasm)
   Genes: pldA [b3821]

199. Phospholipase A2 (phosphatidylglycerol, n-C16:1) (periplasm) (PLIPA2G161pp)
   H2O + Phosphatidylglycerol (dihexadec-9-enoyl, n-C16:1) → 1-Acyl-sn-glycero-3-phosphoglycerol (n-C16:1) + H+ + Hexadecenoate (n-C16:1)  (periplasm)
   Genes: pldA [b3821]

200. Lysophospholipase L1 (2-acylglycerophosphoglycerol, n-C16:1) (periplasm) (LPLIPAL1G161pp)
   1-Acyl-sn-glycero-3-phosphoglycerol (n-C16:1) + H2O → Glycerophosphoglycerol + H+ + Hexadecenoate (n-C16:1)  (periplasm)
   Genes: tesA [b0494]

201. Cardiolipin synthase (periplasmic, n-C18:0) (CLPNS180pp)
   2 Phosphatidylglycerol (dioctadecanoyl, n-C18:0) ⇌ Cardiolipin (tetraoctadecanoyl, n-C18:0) + Glycerol  (periplasm)
   Genes: clsA [b1249] or clsB [b0789]

202. Cardiolipin hydrolase (periplasm, n-C18:0) (CLPNH180pp)
   Cardiolipin (tetraoctadecanoyl, n-C18:0) + H2O → H+ + 1,2-dioctadecanoyl-sn-glycerol 3-phosphate + Phosphatidylglycerol (dioctadecanoyl, n-C18:0)  (periplasm)

203. Phosphatidate phosphatase (periplasmic, n-C18:0) (PAPA180pp)
   H2O + 1,2-dioctadecanoyl-sn-glycerol 3-phosphate → 1,2-Diacyl-sn-glycerol (dioctadecanoyl, n-C18:0) + Phosphate  (periplasm)
   Genes: pgpB [b1278]

204. Phospholipase A1 (phosphatidate, n-C18:0) (periplasm) (PLIPA1A180pp), EC 3.1.1.32
   H2O + 1,2-dioctadecanoyl-sn-glycerol 3-phosphate → 2-octadecanoyl-sn-glycerol 3-phosphate + Octadecanoate (n-C18:0)  (periplasm)
   Genes: pldA [b3821]

205. Phospholipase A2 (phosphatidate, n-C18:0) (periplasm) (PLIPA2A180pp), EC 3.1.1.4
   H2O + 1,2-dioctadecanoyl-sn-glycerol 3-phosphate → 1-octadecanoyl-sn-glycerol 3-phosphate + H+ + Octadecanoate (n-C18:0)  (periplasm)
   Genes: pldA [b3821]

206. Lysophospholipase L1 (2-acylglycerophosphotidate, n-C18:0) (periplasm) (LPLIPAL1A180pp), EC 3.1.1.5
   1-octadecanoyl-sn-glycerol 3-phosphate + H2O → Glycerol 3-phosphate + H+ + Octadecanoate (n-C18:0)  (periplasm)
   Genes: tesA [b0494]

207. Phospholipase A1 (phosphatidylglycerol, n-C18:0) (periplasm) (PLIPA1G180pp)
   H2O + Phosphatidylglycerol (dioctadecanoyl, n-C18:0) → 2-Acyl-sn-glycero-3-phosphoglycerol (n-C18:0) + H+ + Octadecanoate (n-C18:0)  (periplasm)
   Genes: pldA [b3821]

208. Phospholipase A2 (phosphatidylglycerol, n-C18:0) (periplasm) (PLIPA2G180pp)
   H2O + Phosphatidylglycerol (dioctadecanoyl, n-C18:0) → 1-Acyl-sn-glycero-3-phosphoglycerol (n-C18:0) + H+ + Octadecanoate (n-C18:0)  (periplasm)
   Genes: pldA [b3821]

209. Lysophospholipase L1 (2-acylglycerophosphoglycerol, n-C18:0) (periplasm) (LPLIPAL1G180pp)
   1-Acyl-sn-glycero-3-phosphoglycerol (n-C18:0) + H2O → Glycerophosphoglycerol + H+ + Octadecanoate (n-C18:0)  (periplasm)
   Genes: tesA [b0494]

210. Cardiolipin synthase (periplasmic, n-C18:1) (CLPNS181pp)
   2 Phosphatidylglycerol (dioctadec-11-enoyl, n-C18:1) ⇌ Cardiolipin (tetraoctadec-11-enoyl, n-C18:1) + Glycerol  (periplasm)
   Genes: clsA [b1249] or clsB [b0789]

211. Cardiolipin hydrolase (periplasm, n-C18:1) (CLPNH181pp)
   Cardiolipin (tetraoctadec-11-enoyl, n-C18:1) + H2O → H+ + 1,2-dioctadec-11-enoyl-sn-glycerol 3-phosphate + Phosphatidylglycerol (dioctadec-11-enoyl, n-C18:1)  (periplasm)

212. Phosphatidate phosphatase (periplasmic, n-C18:1) (PAPA181pp)
   H2O + 1,2-dioctadec-11-enoyl-sn-glycerol 3-phosphate → 1,2-Diacyl-sn-glycerol (dioctadec-11-enoyl, n-C18:1) + Phosphate  (periplasm)
   Genes: pgpB [b1278]

213. Phospholipase A1 (phosphatidate, n-C18:1) (periplasm) (PLIPA1A181pp)
   H2O + 1,2-dioctadec-11-enoyl-sn-glycerol 3-phosphate → 2-octadec-11-enoyl-sn-glycerol 3-phosphate + Octadecenoate (n-C18:1)  (periplasm)
   Genes: pldA [b3821]

214. Phospholipase A2 (phosphatidate, n-C18:1) (periplasm) (PLIPA2A181pp)
   H2O + 1,2-dioctadec-11-enoyl-sn-glycerol 3-phosphate → 1-octadec-11-enoyl-sn-glycerol 3-phosphate + H+ + Octadecenoate (n-C18:1)  (periplasm)
   Genes: pldA [b3821]

215. Lysophospholipase L1 (2-acylglycerophosphotidate, n-C18:1) (periplasm) (LPLIPAL1A181pp)
   1-octadec-11-enoyl-sn-glycerol 3-phosphate + H2O → Glycerol 3-phosphate + H+ + Octadecenoate (n-C18:1)  (periplasm)
   Genes: tesA [b0494]

216. Phospholipase A1 (phosphatidylglycerol, n-C18:1) (periplasm) (PLIPA1G181pp)
   H2O + Phosphatidylglycerol (dioctadec-11-enoyl, n-C18:1) → 2-Acyl-sn-glycero-3-phosphoglycerol (n-C18:1) + H+ + Octadecenoate (n-C18:1)  (periplasm)
   Genes: pldA [b3821]

217. Phospholipase A2 (phosphatidylglycerol, n-C18:1) (periplasm) (PLIPA2G181pp)
   H2O + Phosphatidylglycerol (dioctadec-11-enoyl, n-C18:1) → 1-Acyl-sn-glycero-3-phosphoglycerol (n-C18:1) + H+ + Octadecenoate (n-C18:1)  (periplasm)
   Genes: pldA [b3821]

218. Lysophospholipase L1 (2-acylglycerophosphoglycerol, n-C18:1) (periplasm) (LPLIPAL1G181pp)
   1-Acyl-sn-glycero-3-phosphoglycerol (n-C18:1) + H2O → Glycerophosphoglycerol + H+ + Octadecenoate (n-C18:1)  (periplasm)
   Genes: tesA [b0494]

219. Phosphatidylglycerol phosphate phosphatase (periplasm, n-C14:0) (PGPP140pp)
   H2O + Phosphatidylglycerophosphate (ditetradecanoyl, n-C14:0) → Phosphatidylglycerol (ditetradecanoyl, n-C14:0) + Phosphate  (periplasm)
   Genes: pgpA [b0418] or pgpB [b1278]

220. Phosphatidylglycerol phosphate phosphatase (periplasm, n-C14:1) (PGPP141pp)
   H2O + Phosphatidylglycerophosphate (ditetradec-7-enoyl, n-C14:1) → Phosphatidylglycerol (ditetradec-7-enoyl, n-C14:1) + Phosphate  (periplasm)
   Genes: pgpA [b0418] or pgpB [b1278]

221. Phosphatidylglycerol phosphate phosphatase (periplasm, n-C16:0) (PGPP160pp), EC 3.1.3.27
   H2O + Phosphatidylglycerophosphate (dihexadecanoyl, n-C16:0) → Phosphatidylglycerol (dihexadecanoyl, n-C16:0) + Phosphate  (periplasm)
   Genes: pgpA [b0418] or pgpB [b1278]

222. Phosphatidylglycerol phosphate phosphatase (periplasm, n-C16:1) (PGPP161pp), EC 3.1.3.27
   H2O + Phosphatidylglycerophosphate (dihexadec-9-enoyl, n-C16:1) → Phosphatidylglycerol (dihexadec-9-enoyl, n-C16:1) + Phosphate  (periplasm)
   Genes: pgpA [b0418] or pgpB [b1278]

223. Phosphatidylglycerol phosphate phosphatase (periplasm, n-C18:0) (PGPP180pp), EC 3.1.3.27
   H2O + Phosphatidylglycerophosphate (dioctadecanoyl, n-C18:0) → Phosphatidylglycerol (dioctadecanoyl, n-C18:0) + Phosphate  (periplasm)
   Genes: pgpA [b0418] or pgpB [b1278]

224. Phosphatidylglycerol phosphate phosphatase (periplasm, n-C18:1) (PGPP181pp), EC 3.1.3.27
   H2O + Phosphatidylglycerophosphate (dioctadec-11-enoyl, n-C18:1) → Phosphatidylglycerol (dioctadec-11-enoyl, n-C18:1) + Phosphate  (periplasm)
   Genes: pgpA [b0418] or pgpB [b1278]

225. Phospholipase A1 (phosphatidylethanolamine, n-C12:0) (periplasm) (PLIPA1E120pp)
   H2O + Phosphatidylethanolamine (didodecanoyl, n-C12:0) → 2-Acyl-sn-glycero-3-phosphoethanolamine (n-C12:0) + Dodecanoate (n-C12:0) + H+  (periplasm)
   Genes: pldA [b3821]

226. Phospholipase A1 (phosphatidylethanolamine, n-C14:0) (periplasm) (PLIPA1E140pp)
   H2O + Phosphatidylethanolamine (ditetradecanoyl, n-C14:0) → 2-Acyl-sn-glycero-3-phosphoethanolamine (n-C14:0) + H+ + Tetradecanoate (n-C14:0)  (periplasm)
   Genes: pldA [b3821]

227. Phospholipase A1 (phosphatidylethanolamine, n-C14:1) (periplasm) (PLIPA1E141pp)
   H2O + Phosphatidylethanolamine (ditetradec-7-enoyl, n-C14:1) → 2-Acyl-sn-glycero-3-phosphoethanolamine (n-C14:1) + H+ + Tetradecenoate (n-C14:1)  (periplasm)
   Genes: pldA [b3821]

228. Phospholipase A1 (phosphatidylethanolamine, n-C16:0) (periplasm) (PLIPA1E160pp), EC 3.1.1.32
   H2O + Phosphatidylethanolamine (dihexadecanoyl, n-C16:0) → 2-Acyl-sn-glycero-3-phosphoethanolamine (n-C16:0) + H+ + Hexadecanoate (n-C16:0)  (periplasm)
   Genes: pldA [b3821]

229. Phospholipase A1 (phosphatidylethanolamine, n-C16:1) (periplasm) (PLIPA1E161pp)
   H2O + Phosphatidylethanolamine (dihexadec-9enoyl, n-C16:1) → 2-Acyl-sn-glycero-3-phosphoethanolamine (n-C16:1) + H+ + Hexadecenoate (n-C16:1)  (periplasm)
   Genes: pldA [b3821]

230. Phospholipase A1 (phosphatidylethanolamine, n-C18:0) (periplasm) (PLIPA1E180pp), EC 3.1.1.32
   H2O + Phosphatidylethanolamine (dioctadecanoyl, n-C18:0) → 2-Acyl-sn-glycero-3-phosphoethanolamine (n-C18:0) + H+ + Octadecanoate (n-C18:0)  (periplasm)
   Genes: pldA [b3821]

231. Phospholipase A1 (phosphatidylethanolamine, n-C18:1) (periplasm) (PLIPA1E181pp)
   H2O + Phosphatidylethanolamine (dioctadec-11-enoyl, n-C18:1) → 2-Acyl-sn-glycero-3-phosphoethanolamine (n-C18:1) + H+ + Octadecenoate (n-C18:1)  (periplasm)
   Genes: pldA [b3821]

232. Phospholipase A2 (phosphatidylethanolamine, n-C12:0) (periplasm) (PLIPA2E120pp)
   H2O + Phosphatidylethanolamine (didodecanoyl, n-C12:0) → 1-Acyl-sn-glycero-3-phosphoethanolamine (n-C12:0) + Dodecanoate (n-C12:0) + H+  (periplasm)
   Genes: pldA [b3821]

233. Lysophospholipase L1 (2-acylglycerophosphoethanolamine, n-C12:0) (periplasm) (LPLIPAL1E120pp)
   1-Acyl-sn-glycero-3-phosphoethanolamine (n-C12:0) + H2O → Dodecanoate (n-C12:0) + Sn-Glycero-3-phosphoethanolamine + H+  (periplasm)
   Genes: tesA [b0494]

234. Glycerophosphodiester phosphodiesterase (Glycerophosphoethanolamine) (GPDDA2pp), EC 3.1.4.46, 3.1.4.2
   Sn-Glycero-3-phosphoethanolamine + H2O → Ethanolamine + Glycerol 3-phosphate + H+  (periplasm)
   Genes: glpQ [b2239]

235. Phospholipase A2 (phosphatidylethanolamine, n-C14:0) (periplasm) (PLIPA2E140pp)
   H2O + Phosphatidylethanolamine (ditetradecanoyl, n-C14:0) → 1-Acyl-sn-glycero-3-phosphoethanolamine (n-C14:0) + H+ + Tetradecanoate (n-C14:0)  (periplasm)
   Genes: pldA [b3821]

236. Lysophospholipase L1 (2-acylglycerophosphoethanolamine, n-C14:0) (periplasm) (LPLIPAL1E140pp)
   1-Acyl-sn-glycero-3-phosphoethanolamine (n-C14:0) + H2O → Sn-Glycero-3-phosphoethanolamine + H+ + Tetradecanoate (n-C14:0)  (periplasm)
   Genes: tesA [b0494]

237. Phospholipase A2 (phosphatidylethanolamine, n-C14:1) (periplasm) (PLIPA2E141pp)
   H2O + Phosphatidylethanolamine (ditetradec-7-enoyl, n-C14:1) → 1-Acyl-sn-glycero-3-phosphoethanolamine (n-C14:1) + H+ + Tetradecenoate (n-C14:1)  (periplasm)
   Genes: pldA [b3821]

238. Lysophospholipase L1 (2-acylglycerophosphoethanolamine, n-C14:1) (periplasm) (LPLIPAL1E141pp)
   1-Acyl-sn-glycero-3-phosphoethanolamine (n-C14:1) + H2O → Sn-Glycero-3-phosphoethanolamine + H+ + Tetradecenoate (n-C14:1)  (periplasm)
   Genes: tesA [b0494]

239. Phospholipase A2 (phosphatidylethanolamine, n-C16:0) (periplasm) (PLIPA2E160pp)
   H2O + Phosphatidylethanolamine (dihexadecanoyl, n-C16:0) → 1-Acyl-sn-glycero-3-phosphoethanolamine (n-C16:0) + H+ + Hexadecanoate (n-C16:0)  (periplasm)
   Genes: pldA [b3821]

240. Lysophospholipase L1 (2-acylglycerophosphoethanolamine, n-C16:0) (periplasm) (LPLIPAL1E160pp)
   1-Acyl-sn-glycero-3-phosphoethanolamine (n-C16:0) + H2O → Sn-Glycero-3-phosphoethanolamine + H+ + Hexadecanoate (n-C16:0)  (periplasm)
   Genes: tesA [b0494]

241. Phospholipase A2 (phosphatidylethanolamine, n-C16:1) (periplasm) (PLIPA2E161pp)
   H2O + Phosphatidylethanolamine (dihexadec-9enoyl, n-C16:1) → 1-Acyl-sn-glycero-3-phosphoethanolamine (n-C16:1) + H+ + Hexadecenoate (n-C16:1)  (periplasm)
   Genes: pldA [b3821]

242. Lysophospholipase L1 (2-acylglycerophosphoethanolamine, n-C16:1) (periplasm) (LPLIPAL1E161pp)
   1-Acyl-sn-glycero-3-phosphoethanolamine (n-C16:1) + H2O → Sn-Glycero-3-phosphoethanolamine + H+ + Hexadecenoate (n-C16:1)  (periplasm)
   Genes: tesA [b0494]

243. Phospholipase A2 (phosphatidylethanolamine, n-C18:0) (periplasm) (PLIPA2E180pp)
   H2O + Phosphatidylethanolamine (dioctadecanoyl, n-C18:0) → 1-Acyl-sn-glycero-3-phosphoethanolamine (n-C18:0) + H+ + Octadecanoate (n-C18:0)  (periplasm)
   Genes: pldA [b3821]

244. Lysophospholipase L1 (2-acylglycerophosphoethanolamine, n-C18:0) (periplasm) (LPLIPAL1E180pp)
   1-Acyl-sn-glycero-3-phosphoethanolamine (n-C18:0) + H2O → Sn-Glycero-3-phosphoethanolamine + H+ + Octadecanoate (n-C18:0)  (periplasm)
   Genes: tesA [b0494]

245. Phospholipase A2 (phosphatidylethanolamine, n-C18:1) (periplasm) (PLIPA2E181pp)
   H2O + Phosphatidylethanolamine (dioctadec-11-enoyl, n-C18:1) → 1-Acyl-sn-glycero-3-phosphoethanolamine (n-C18:1) + H+ + Octadecenoate (n-C18:1)  (periplasm)
   Genes: pldA [b3821]

246. Lysophospholipase L1 (2-acylglycerophosphoethanolamine, n-C18:1) (periplasm) (LPLIPAL1E181pp)
   1-Acyl-sn-glycero-3-phosphoethanolamine (n-C18:1) + H2O → Sn-Glycero-3-phosphoethanolamine + H+ + Octadecenoate (n-C18:1)  (periplasm)
   Genes: tesA [b0494]